Reaction: ATP + (R)-5-Phosphomevalonate <-> ADP + (R)-5-Diphosphomevalonate (SABIO-RK)
Pathways: Biosynthesis of secondary metabolites; Metabolic pathways; Terpenoid backbone biosynthesis
KEGG Reaction: R03245
MetaNetX Reaction: MNXR146088
Rhea Reaction: 16341
MetaCyc Reaction: PHOSPHOMEVALONATE-KINASE-RXN

Arachis hypogaea: phosphomevalonate kinase (EC 2.7.4.2). Source: Mevalonate-metabolizing enzymes in Arachis hypogaea (PMID 2528059).
  - ATP + (R)-5-Phosphomevalonate => (R)-5-Diphosphomevalonate + ADP; tissue seedling; rate law Michaelis-Menten; pH 7.4, 37 °C; Vmax 1.319e-07 mol s^-1 g^-1, concentration((R)-5-Phosphomevalonate) 0.001 M, concentration(ATP) 0.015 M, Km((R)-5-Phosphomevalonate) 5e-05 M, concentration(unknown compound) 1 mg/ml
  - (R)-5-Phosphomevalonate + ATP => (R)-5-Diphosphomevalonate + ADP; tissue seedling; rate law Michaelis-Menten; pH 7.4, 37 °C; concentration((R)-5-Phosphomevalonate) 0.001 M, concentration(unknown compound) 1 mg/ml, Vmax 1.319e-07 mol s^-1 g^-1, concentration(ATP) 0.015 M, Km(ATP) 0.00025 M
Enterococcus faecalis: phosphomevalonate kinase (EC 2.7.4.2), EF_0902 (Q837E1). Source: Enterococcus faecalis phosphomevalonate kinase (PMID 15802646).
  - (R)-5-Phosphomevalonate + ATP => (R)-5-Diphosphomevalonate + ADP; rate law Michaelis-Menten; pH 8, 25 °C; concentration(ATP) 0.002 M, concentration((R)-5-Phosphomevalonate) 0 to 0.001 M, Km((R)-5-Phosphomevalonate) 0.00019 M
  - ATP + (R)-5-Phosphomevalonate => ADP + (R)-5-Diphosphomevalonate; rate law Michaelis-Menten; pH 8, 25 °C; concentration((R)-5-Phosphomevalonate) 0.001 M, concentration(ATP) 0 to 0.002 M, Km(ATP) 0.00017 M
Hevea brasiliensis: phosphomevalonate kinase (EC 2.7.4.2). Source: The enzymes forming isopentenyl pyrophosphate from 5-phosphomevalonate (mevalonate 5-phosphate) in the latex of Hevea brasiliensis (PMID 4333851).
  - ATP + (R)-5-Phosphomevalonate => ADP + (R)-5-Diphosphomevalonate; tissue latex; pH 7.2, 30 °C; concentration(ATP) 0.005 M, Km((R)-5-Phosphomevalonate) 4.2e-05 M, concentration((R)-5-Phosphomevalonate) 0 to 0.002 M
  - ATP + (R)-5-Phosphomevalonate => ADP + (R)-5-Diphosphomevalonate; tissue latex; pH 7.2, 30 °C; concentration(ATP) 0 to 0.002 M, concentration((R)-5-Phosphomevalonate) 0.0002 M, Km(ATP) 0.0002 M
Homo sapiens: phosphomevalonate kinase (EC 2.7.4.2).
  - (R)-5-Phosphomevalonate + ATP => ADP + (R)-5-Diphosphomevalonate; rate law Michaelis-Menten; recombinant; pH 7, 25 °C; concentration(ATP) 0.005 M, Km((R)-5-Phosphomevalonate) 2.5e-05 ± 6e-06 M
  - ATP + (R)-5-Phosphomevalonate => ADP + (R)-5-Diphosphomevalonate; rate law Michaelis-Menten; recombinant; pH 7, 25 °C; Km(ATP) 0.00026 ± 3e-05 M
Homo sapiens: phosphomevalonate kinase (EC 2.7.4.2), PMVK (Q15126). Source: Phosphomevalonate Kinase: Functional Investigation of the Recombinant Human Enzyme (PMID 16519518).
  - (R)-5-Phosphomevalonate + ATP => ADP + (R)-5-Diphosphomevalonate; rate law Michaelis-Menten; recombinant; pH 7, 30 °C; Km(ATP) 0.000107 ± 1.4e-05 M, Vmax 0.0008667 ± 1.833e-05 mol s^-1 g^-1
  - ATP + (R)-5-Phosphomevalonate => ADP + (R)-5-Diphosphomevalonate; rate law Michaelis-Menten; recombinant; pH 7, 30 °C; Km((R)-5-Phosphomevalonate) 3.4e-05 ± 3e-06 M, Vmax 0.0007733 ± 1.667e-05 mol s^-1 g^-1
  - (R)-5-Diphosphomevalonate + ADP => ATP + (R)-5-Phosphomevalonate; rate law Michaelis-Menten; recombinant; pH 7, 30 °C; Vmax 0.0002 ± 3.333e-06 mol s^-1 g^-1, Km(ADP) 4.7e-05 ± 5e-06 M
  - ADP + (R)-5-Diphosphomevalonate => ATP + (R)-5-Phosphomevalonate; rate law Michaelis-Menten; recombinant; pH 7, 30 °C; Vmax 0.0001883 ± 3.333e-06 mol s^-1 g^-1, Km((R)-5-Diphosphomevalonate) 4.1e-05 ± 3e-06 M
  - (R)-5-Phosphomevalonate + ATP => ADP + (R)-5-Diphosphomevalonate
  - ATP + (R)-5-Phosphomevalonate => (R)-5-Diphosphomevalonate + ADP
  - (R)-5-Diphosphomevalonate + ADP => (R)-5-Phosphomevalonate + ATP
  - (R)-5-Phosphomevalonate + ATP => (R)-5-Diphosphomevalonate + ADP
  - ATP + (R)-5-Phosphomevalonate => ADP + (R)-5-Diphosphomevalonate
  - (R)-5-Diphosphomevalonate + ADP => ATP + (R)-5-Phosphomevalonate
  - ADP + (R)-5-Diphosphomevalonate => (R)-5-Phosphomevalonate + ATP
Sulfolobus solfataricus: phosphomevalonate kinase (EC 2.7.4.2), SSO2988 (Q97UL6). Source: Biochemical evidence supporting the presence of the classical mevalonate pathway in the thermoacidophilic archaeon Sulfolobus solfataricus (PMID 23378249).
  - (R)-5-Phosphomevalonate + ATP => (R)-5-Diphosphomevalonate + ADP; rate law Michaelis-Menten; recombinant; pH 7, 37 °C; concentration(ATP) 0.004 M, concentration((R)-5-Phosphomevalonate) 0 to 0.001 M, Vmax 8.5e-05 mol s^-1 g^-1, concentration(unknown compound) 0.0158 mg/ml, Km((R)-5-Phosphomevalonate) 7.7e-05 M